RHEA:30631: D-Man-alpha-(1->3)-D-Glc-beta-(1->4)-D-Glc-alpha-1-diphosphoundecaprenol 2-beta-glucuronosyltransferase

Enzyme classification: EC 2.4.1.264, D-Man-alpha-(1->3)-D-Glc-beta-(1->4)-D-Glc-alpha-1-diphosphoundecaprenol 2-beta-glucuronosyltransferase
Equation: alpha-D-Man-(1->3)-beta-D-Glc-(1->4)-alpha-D-Glc-1-di-trans,octa-cis-undecaprenyl diphosphate + UDP-alpha-D-glucuronate = beta-D-GlcA-(1->2)-alpha-D-Man-(1->3)-beta-D-Glc-(1->4)-alpha-D-Glc-di-trans,octa-cis-undecaprenyl diphosphate + UDP + H(+)
Left side:
- alpha-D-Man-(1->3)-beta-D-Glc-(1->4)-alpha-D-Glc-1-di-trans,octa-cis-undecaprenyl diphosphate [α-D-Man-(1→3)-β-D-Glc-(1→4)-α-D-Glc-1-diphospho-ditrans,polycis-undecaprenol(2−)]: CHEBI:61252; formula C73H120O22P2, charge -2; SMILES CC(C)=CCC/C(C)=C/CC/C(C)=C/CC/C(C)=C\CC/C(C)=C\CC/C(C)=C\CC/C(C)=C\CC/C(C)=C\CC/C(C)=C\CC/C(C)=C\CC/C(C)=C\COP(=O)([O-])OP(=O)([O-])O[C@H]1O[C@H](CO)[C@@H](O[C@@H]2O[C@H](CO)[C@@H](O)[C@H](O[C@H]3O[C@H](CO)[C@@H](O)[C@H](O)[C@@H]3O)[C@H]2O)[C@H](O)[C@H]1O
- UDP-alpha-D-glucuronate [UDP-α-D-glucuronate(3−)]: CHEBI:58052; formula C15H19N2O18P2, charge -3; SMILES O=C([O-])[C@H]1O[C@H](OP(=O)([O-])OP(=O)([O-])OC[C@H]2O[C@@H](n3ccc(=O)[nH]c3=O)[C@H](O)[C@@H]2O)[C@H](O)[C@@H](O)[C@@H]1O
Right side:
- beta-D-GlcA-(1->2)-alpha-D-Man-(1->3)-beta-D-Glc-(1->4)-alpha-D-Glc-di-trans,octa-cis-undecaprenyl diphosphate [β-D-GlcA-(1→2)-α-D-Man-(1→3)-β-D-Glc-(1→4)-α-D-Glc-1-diphospho-ditrans,polycis-undecaprenol(3−)]: CHEBI:61227; formula C79H127O28P2, charge -3; SMILES CC(C)=CCC/C(C)=C/CC/C(C)=C/CC/C(C)=C\CC/C(C)=C\CC/C(C)=C\CC/C(C)=C\CC/C(C)=C\CC/C(C)=C\CC/C(C)=C\CC/C(C)=C\COP(=O)([O-])OP(=O)([O-])O[C@H]1O[C@H](CO)[C@@H](O[C@@H]2O[C@H](CO)[C@@H](O)[C@H](O[C@H]3O[C@H](CO)[C@@H](O)[C@H](O)[C@@H]3O[C@@H]3O[C@H](C(=O)[O-])[C@@H](O)[C@H](O)[C@H]3O)[C@H]2O)[C@H](O)[C@H]1O
- UDP [UDP(3−)]: CHEBI:58223; formula C9H11N2O12P2, charge -3; SMILES O=c1ccn([C@@H]2O[C@H](COP(=O)([O-])OP(=O)([O-])[O-])[C@@H](O)[C@H]2O)c(=O)[nH]1
- H(+) [hydron]: CHEBI:15378; formula H, charge 1; SMILES [H+]
Reaction SMILES (left to right): CC(C)=CCC/C(C)=C/CC/C(C)=C/CC/C(C)=C\CC/C(C)=C\CC/C(C)=C\CC/C(C)=C\CC/C(C)=C\CC/C(C)=C\CC/C(C)=C\CC/C(C)=C\COP(=O)([O-])OP(=O)([O-])O[C@H]1O[C@H](CO)[C@@H](O[C@@H]2O[C@H](CO)[C@@H](O)[C@H](O[C@H]3O[C@H](CO)[C@@H](O)[C@H](O)[C@@H]3O)[C@H]2O)[C@H](O)[C@H]1O.O=C1C=CN([C@@H]2O[C@H](COP(=O)([O-])OP(=O)([O-])O[C@H]3O[C@H](C(=O)[O-])[C@@H](O)[C@H](O)[C@H]3O)[C@@H](O)[C@H]2O)C(=O)N1>>CC(C)=CCC/C(C)=C/CC/C(C)=C/CC/C(C)=C\CC/C(C)=C\CC/C(C)=C\CC/C(C)=C\CC/C(C)=C\CC/C(C)=C\CC/C(C)=C\CC/C(C)=C\COP(=O)([O-])OP(=O)([O-])O[C@H]1O[C@H](CO)[C@@H](O[C@@H]2O[C@H](CO)[C@@H](O)[C@H](O[C@H]3O[C@H](CO)[C@@H](O)[C@H](O)[C@@H]3O[C@@H]3O[C@H](C(=O)[O-])[C@@H](O)[C@H](O)[C@H]3O)[C@H]2O)[C@H](O)[C@H]1O.O=C1C=CN([C@@H]2O[C@H](COP(=O)([O-])OP(=O)([O-])[O-])[C@@H](O)[C@H]2O)C(=O)N1.[H+]
Status: approved, chemically balanced.
Gene Ontology function: GO:0015020 glucuronosyltransferase activity
Cross-references: MetaCyc RXN-11790; KEGG R09732
Specific form of: alcohol glucuronate acceptor + UDP-alpha-D-glucuronate = a beta-D-glucuronoside + UDP + H(+) (RHEA:63692)

Enzymes curated in Swiss-Prot (2 proteins, 2 organisms):
- Xanthomonas campestris pv. campestris: gumK, UDP-glucuronate:glycolipid 2-beta-glucuronosyltransferase (Q8GCH2; experimental; PMID:14736729, PMID:18596046)
- Xanthomonas campestris pv. campestris (strain ATCC 33913 / DSM 3586 / NCPPB 528 / LMG 568 / P 25): gumK, UDP-glucuronate:glycolipid 2-beta-glucuronosyltransferase (Q7CLR5; by similarity)

Literature: PMID:18596046, PMID:16946469, PMID:14736729
